Kinetic measurements of one enzymatic reaction
Desulfovibrio gigas: aldehyde dehydrogenase (FAD-independent) (EC 1.2.99.7), mop (Q46509). Source: Kinetic behavior of Desulfovibrio gigas aldehyde oxidoreductase encapsulated in reverse micelles (PMID 12890482).
  forward direction; rate law Michaelis-Menten; pH 8, 25 °C; concentration(2,6-Dichloroindophenol) 3.5e-05 M, kcat 1.35 ± 0.04 s^-1, concentration(Benzaldehyde) 0.0001 M, concentration(unknown compound) 2e-08 to 5.2e-08 M
  forward direction; rate law Michaelis-Menten; pH 8, 25 °C; concentration(unknown compound) 2e-08 to 5.2e-08 M, kcat 1.3 ± 0.1 s^-1, concentration(Benzaldehyde) 0.0001 M, concentration(2,6-Dichloroindophenol) 3.5e-05 M
  forward direction; rate law Michaelis-Menten; pH 8, 25 °C; concentration(unknown compound) 2e-08 to 5.2e-08 M, concentration(2,6-Dichloroindophenol) 3.5e-05 M, kcat 1.25 ± 0.05 s^-1, concentration(Benzaldehyde) 0.0001 M
Homo sapiens: aldehyde oxidase (EC 1.2.3.1), AOX1 (Q06278). Source: The impact of single nucleotide polymorphisms on human aldehyde oxidase (PMID 22279051).
  forward direction; tissue blood; rate law Michaelis-Menten; recombinant; pH 7.5, 25 °C; Km(Benzaldehyde) 7.1e-06 ± 6e-07 M, concentration(Benzaldehyde) 1e-07 to 0.0001 M, concentration(unknown compound) 2e-07 to 6e-07 M, kcat/Km(Benzaldehyde) 1.517e+04 ± 2833 M^-1 s^-1, concentration(2,6-Dichloroindophenol) 0.0001 M, kcat 0.1067 ± 0.001667 s^-1
  forward direction; tissue blood; rate law Michaelis-Menten; recombinant; pH 7.5, 25 °C; concentration(unknown compound) 2e-07 to 6e-07 M, concentration(2,6-Dichloroindophenol) 0.0001 M, Km(Benzaldehyde) 7.1e-06 ± 6e-07 M, kcat 0.045 ± 0.001667 s^-1, concentration(Benzaldehyde) 1e-07 to 0.0001 M, kcat/Km(Benzaldehyde) 6333 ± 2833 M^-1 s^-1
  forward direction; tissue blood

Reaction: H2O + Benzaldehyde + 2 2,6-Dichloroindophenol <-> Benzoate + 2 Reduced 2,6-dichlorophenolindophenol (SABIO-RK)